epiberberine biosynthesis (MetaCyc pathway; reactions matched in BKMS-react)

1. (S)-reticuline + O2 = (S)-scoulerine + H2O2
   enzyme: reticuline oxidase (EC 1.21.3.3)
   note: natural substrates
   ids: KEGG R03831; MetaCyc RETICULINE-OXIDASE-RXN; BRENDA BR36965
2. S-adenosyl-L-methionine + (S)-scoulerine = S-adenosyl-L-homocysteine + (S)-2-methylscoulerine + H+
   enzyme:  (EC 2.1.1)
   note: natural substrates
   ids: MetaCyc RXN-19238
3. (S)-2-methylscoulerine + dioxygen + reduced [NADPH-hemoprotein reductase] = dihydroberbine + H2O + oxidized [NADPH-hemoprotein reductase]
   enzyme:  (EC 1.14.19)
   note: natural substrates, generic, protein
   ids: MetaCyc RXN-20167
4. dihydroberbine + dioxygen + H+ = epiberberine + hydrogen peroxide
   enzyme: tetrahydroberberine oxidase (EC 1.3.3.8)
   note: natural substrates
   ids: MetaCyc RXN-20168
Gene names in square brackets are Swiss-Prot proteins with that EC number.